MNXR194394: reaction in the MetaNetX namespace

Reaction: verruculide C + diphosphate = (2E,6E)-farnesyl diphosphate + 6-hydroxymellein
Mass and charge balanced.
Compounds:
- verruculide C (MNXM1119460; chebi:156409), C25H34O4, charge 0, SMILES CC(C)=CCC/C(C)=C/CC/C(C)=C/CC1=C2C[C@@H](C)OC(=O)C2=C(O)C=C1O
- diphosphate (MNXM11; chebi:33019), HO7P2, charge -3, SMILES [H]OP(=O)([O-])OP(=O)([O-])[O-]
- (2E,6E)-farnesyl diphosphate (MNXM1363833; chebi:175763), C15H25O7P2, charge -3, SMILES CC(C)=CCC/C(C)=C/CC/C(C)=C/COP(=O)([O-])OP(=O)([O-])[O-]
- 6-hydroxymellein (MNXM3879; chebi:16368), C10H10O4, charge 0, SMILES C[C@@H]1CC2=CC(O)=CC(O)=C2C(=O)O1

The same reaction in each source database:
- Rhea 65252: 6-hydroxymellein + (2E,6E)-farnesyl diphosphate = verruculide C + diphosphate
